Regulon: AraR regulon
Organism: Bacteroides uniformis ATCC 8492
Source: RegPrecise 3
Regulator type: Transcription factor
Regulation mode: repressor
Size: 12 genes in 2 operons
Method: comparative genomics reconstruction; positions are relative to the first gene's start codon
Biological process: Arabinose utilization
Effector: Arabinose
Regulator family: NrtR
Regulator locus tag: BACUNI_01359
Regulog: AraR - Bacteroidaceae

Regulated operons:
Operon abn3-agaL-abf3-SSF48208-abf4-bgaL
  Sites: TAAGTGTATATGTTACACAAC at -96 (score 5.2); ATAGTGTTAATTTTACACCCG at -46 (score 5.4)
  abn3 (BACUNI_03327): Arabinoxylan arabinofuranohydrolase, GH43 family
  agaL (BACUNI_03328): alpha-glucosidase, GH97 family
  abf3 (BACUNI_03329): alpha-N-arabinofuranosidase, GH51 family
  SSF48208 (BACUNI_03330): Six-hairpin glycosidase-like
  abf4 (BACUNI_03331): alpha-N-arabinofuranosidase, GH51 family
  bgaL (BACUNI_03332): beta-galactosidase, GH2 family
Operon araM-araP-araR-araD-araA-araB
  Sites: AAAGTGTACAGCCTACACTAA at -27 (score 4.2); AAAGTGTTACTTTTACACCCA at -3 (score 5.8)
  araM (BACUNI_01357): L-arabinose mutarotase
  araP (BACUNI_01358): Predicted sodium-dependent arabinose transporter, MFS family
  araR (BACUNI_01359): Transcriptional regulator for arabinose utilization, NrtR family
  araD (BACUNI_01360): L-ribulose-5-phosphate 4-epimerase (EC 5.1.3.4)
  araA (BACUNI_01361): L-arabinose isomerase (EC 5.3.1.4)
  araB (BACUNI_01362): Ribulokinase (EC 2.7.1.16)
